# Transaldolase (UniProt A0A075DVI9, HMDBP12831)

Organism: Fusarium proliferatum
EC: 2.2.1.2
Specific function: Important for the balance of metabolites in the pentose-phosphate pathway. Involved in xylose fermentation to ethanol.
Domains: Transaldolase (PF00923)

## Reactions
reaction R01827 (experimental data)

## Pathways
pentose phosphate pathway

## Associated metabolites
D-Erythrose

## Gene Ontology
Biological process: pentose-phosphate shunt, non-oxidative branch; D-xylose fermentation
Cellular component: cytoplasm
Molecular function: sedoheptulose-7-phosphate:D-glyceraldehyde-3-phosphate glyceronetransferase activity

## References
PMID 25075521